MNXR107413: propane-1,2-diol:NAD+ oxidoreductase

Reaction: NADH + H(+) + (S)-lactaldehyde = propane-1,2-diol + NAD(+)
Mass and charge balanced.
Compounds:
- NADH (MNXM10; chebi:57945), C21H27N7O14P2, charge -2, SMILES NC(=O)C1=CN([C@@H]2O[C@H](COP(=O)([O-])OP(=O)([O-])OC[C@H]3O[C@@H](N4C=NC5=C4N=CN=C5N)[C@H](O)[C@@H]3O)[C@@H](O)[C@H]2O)C=CC1
- H(+) (MNXM1; mnx:PROTON), H, charge 1, SMILES [H+]
- (S)-lactaldehyde (MNXM732880; chebi:18041), C3H6O2, charge 0, SMILES C[C@H](O)C=O
- propane-1,2-diol (MNXM1364595; chebi:16997), C3H8O2, charge 0, SMILES CC(O)CO
- NAD(+) (MNXM8; chebi:57540), C21H26N7O14P2, charge -1, SMILES NC(=O)C1=CC=C[N+]([C@@H]2O[C@H](COP(=O)([O-])OP(=O)([O-])OC[C@H]3O[C@@H](N4C=NC5=C4N=CN=C5N)[C@H](O)[C@@H]3O)[C@@H](O)[C@H]2O)=C1
EC numbers: 1.1.1.77 (lactaldehyde reductase)

The same reaction in each source database:
- KEGG R02257 (propane-1,2-diol:NAD+ oxidoreductase): Propane-1,2-diol + NAD+ <=> (S)-Lactaldehyde + NADH + H+
- ModelSEED rxn01615 (Propane-1,2-diol:NAD+ oxidoreductase; R02257; lacaldehyde reductase): NAD + 1,2-Propanediol = NADH + H+ + L-Lactaldehyde
